Activation of Wnt5/Calmodulin Signalling Pathway.
Mesodermal Progenitor Cells (MPCs) Differentiate into Mesenchymal Stromal Cells (MSCs) by Activation of Wnt5/Calmodulin Signalling Pathway. Rita Fazzi, et al. PLoS One. 2011;6(9):e25600. PMC3183072, Figure 6

Homogenous MPC populations can be induced to differentiate to early MSCs by activating the Wnt5/Calmodulin pathway via Fzd1. Terminal differentiation to late MSCs is related to down-regulation of either Wnt5/Calmodulin pathway or Dkk1-mediated inhibition of canonical signalling. Plastic adherence in different culture conditions and timing could lead to the isolation of the three different populations easily distinguishable by morphology, phenotype and proliferation rate.

Possible Homo sapiens genes, matched automatically to the figure's text: FZD1, FZD3, WNT5B, ENG, WNT8A, WNT10A, WNT2, WNT3, WNT7B, WNT5A, WNT4, WNT1, FZD5, DKK1, FZD7, THY1, FZD6, WNT9B, WNT9A, WNT8B, WNT6, FZD4, WNT2B, WNT16, WNT10B, WNT7A, FZD9, FZD10, WNT11, WNT3A, FZD8, LRP5, FZD2, KREMEN1
